A drug group

Name of this drug group: Riboflavin (vit B2)
KEGG drug group DG00130

## Members
D00050  Riboflavin (JP18/USP/INN)
D01622  Riboflavin sodium phosphate (JP18)  <JP>
D01913  Riboflavin butyrate (JP18)  <JP>
D05725  Riboflavin 5'-phosphate sodium (USP)  <US>

## Comment
ATC code: A11HA04 S01XA26
